Pathway: Metabolic pathways (part 13 of 40)
KEGG reference pathway map01100

Thiamine biosynthesis, plants, AIR (+ NAD+) => TMP/thiamine/TPP (module M00897):
Step 4: 4-Amino-2-methyl-5-(phosphooxymethyl)pyrimidine <=> 4-Amino-5-hydroxymethyl-2-methylpyrimidine diphosphate. Reaction R04509 (THI20, thiD, thiDE, thiDN), as in step 7 of module M00127.
Step 5: 4-Amino-5-hydroxymethyl-2-methylpyrimidine diphosphate + 2-(2-Carboxy-4-methylthiazol-5-yl)ethyl phosphate <=> Thiamin monophosphate. Reaction R10712 (thiE, thiDE, THI6, thiDN, thiN), as in step 8 of module M00127.
Step 6: Thiamin monophosphate <=> Thiamine. Reaction R02135: Thiamin monophosphate + H2O <=> Thiamine + Orthophosphate [EC 3.1.3.1, 3.1.3.100, 3.1.3.2]. Catalysed by alkaline phosphatase (ALP, phoA, K01077); acid phosphatase (PHO, K01078); ribosome biogenesis GTPase / thiamine phosphate phosphatase (rsgA, engC, K06949); low molecular weight phosphotyrosine protein phosphatase (ACP1, K14394); thiamine phosphate phosphatase / amino-HMP aminohydrolase (TH2, K22911); repressible acid phosphatase (PHO5_11_12, K23458).
Step 7: Thiamine <=> Thiamin diphosphate. Reaction R00619: ATP + Thiamine <=> AMP + Thiamin diphosphate [EC 2.7.6.2]. Catalysed by thiamine pyrophosphokinase (thiN, TPK1, K00949).

Thiamine biosynthesis, pyridoxal-5P => TMP/thiamine/TPP (module M00898):
Step 1: Glycine + NAD+ <=> ADP-5-ethyl-4-methylthiazole-2-carboxylate. Reaction R10685 (THI4), as in step 1 of module M00897.
Step 2: ADP-5-ethyl-4-methylthiazole-2-carboxylate <=> 2-(2-Carboxy-4-methylthiazol-5-yl)ethyl phosphate. Reaction R10711, as in step 2 of module M00897.
Step 3: New starting compound: Pyridoxal phosphate <=> 4-Amino-2-methyl-5-(phosphooxymethyl)pyrimidine. Reaction R10686: Pyridoxal phosphate + L-Histidine <=> 4-Amino-2-methyl-5-(phosphooxymethyl)pyrimidine. Catalysed by pyrimidine precursor biosynthesis enzyme (THI5, K18278).
Step 4: 4-Amino-2-methyl-5-(phosphooxymethyl)pyrimidine <=> 4-Amino-5-hydroxymethyl-2-methylpyrimidine diphosphate. Reaction R04509 (THI20, thiD, thiDE, thiDN), as in step 7 of module M00127.
Step 5: 4-Amino-5-hydroxymethyl-2-methylpyrimidine diphosphate + 2-(2-Carboxy-4-methylthiazol-5-yl)ethyl phosphate <=> Thiamin monophosphate. Reaction R10712 (thiE, thiDE, THI6, thiDN, thiN), as in step 8 of module M00127.
Step 6: Thiamin monophosphate <=> Thiamine. Reaction R02135 (ALP, PHO, rsgA, ACP1, TH2, PHO5_11_12), as in step 6 of module M00897.
Step 7: Thiamine <=> Thiamin diphosphate. Reaction R00619 (thiN), as in step 7 of module M00897.

Psilocybin biosynthesis, tryptophan => psilocybin (module M00962):
Step 1: L-Tryptophan <=> Tryptamine. Reaction R00685: L-Tryptophan <=> Tryptamine + CO2 [EC 4.1.1.105, 4.1.1.28]. Catalysed by aromatic-L-amino-acid/L-tryptophan decarboxylase (DDC, TDC, K01593); L-tryptophan decarboxylase (PSID, K22433).
Step 2: Tryptamine <=> 4-Hydroxytryptamine. Reaction R11912: Tryptamine + Reduced acceptor + Oxygen <=> 4-Hydroxytryptamine + Acceptor + H2O [EC 1.14.99.59]. Catalysed by tryptamine 4-monooxygenase (PSIH, K22434).
Step 3: 4-Hydroxytryptamine <=> Norbaeocystin. Reaction R11933: ATP + 4-Hydroxytryptamine <=> ADP + Norbaeocystin [EC 2.7.1.222]. Catalysed by 4-hydroxytryptamine kinase (PSIK, K22435).
Step 4: Norbaeocystin <=> Baeocystin. Reaction R11935: S-Adenosyl-L-methionine + Norbaeocystin <=> S-Adenosyl-L-homocysteine + Baeocystin [EC 2.1.1.345]. Catalysed by psilocybin synthase (PSIM, K22436).
Step 5: Baeocystin <=> Psilocybin. Reaction R11936: S-Adenosyl-L-methionine + Baeocystin <=> S-Adenosyl-L-homocysteine + Psilocybin [EC 2.1.1.345]. Catalysed by psilocybin synthase (PSIM, K22436).
Step 6: Reaction R12142: Psilocybin <=> Psilocin.
Step 7: Psilocin <=> Psilocybin. Reaction R08480: ATP + Psilocin <=> ADP + Psilocybin [EC 2.7.1.222]. Catalysed by 4-hydroxytryptamine kinase (PSIK, K22435).

C19-Steroid hormone biosynthesis (androgen backdoor pathway), pregnenolone => androsterone => dihydrotestosterone (module M00977):
Step 1: Pregnenolone <=> 17alpha-Hydroxypregnenolone. Reaction R03783: Pregnenolone + [Reduced NADPH---hemoprotein reductase] + Oxygen <=> 17alpha-Hydroxypregnenolone + [Oxidized NADPH---hemoprotein reductase] + H2O [EC 1.14.14.19]. Catalysed by steroid 17alpha-monooxygenase / 17alpha-hydroxyprogesterone deacetylase (CYP17A, K00512).
Step 2: 17alpha-Hydroxypregnenolone <=> 17alpha-Hydroxyprogesterone. Reaction R03327: 17alpha-Hydroxypregnenolone + NAD+ <=> 17alpha-Hydroxyprogesterone + NADH + H+ [EC 1.1.1.145, 5.3.3.1]. Catalysed by 3beta-hydroxy-Delta5-steroid dehydrogenase / steroid Delta-isomerase (HSD3B, K00070).
Step 3: 17alpha-Hydroxyprogesterone <=> 5alpha-Pregnan-17alpha-ol-3,20-dione. Reaction R13215: 5alpha-Pregnan-17alpha-ol-3,20-dione + NADP+ <=> 17alpha-Hydroxyprogesterone + NADPH + H+ [EC 1.3.1.22]. Catalysed by 3-oxo-5-alpha-steroid 4-dehydrogenase 1 (SRD5A1, K12343).
Step 4: 5alpha-Pregnan-17alpha-ol-3,20-dione <=> 5alpha-Pregnane-3alpha,17alpha-diol-20-one. Reaction R13216: 5alpha-Pregnan-17alpha-ol-3,20-dione + NADH + H+ <=> 5alpha-Pregnane-3alpha,17alpha-diol-20-one + NAD+ [EC 1.1.1.239, 1.1.1.357]. Catalysed by 3alpha-hydroxysteroid 3-dehydrogenase / chlordecone reductase (AKR1C4, K00037); 3alpha-hydroxysteroid 3-dehydrogenase (AKR1C2, K00089); 17beta-estradiol 17-dehydrogenase / all-trans-retinol dehydrogenase (NAD+) / 3alpha(17beta)-hydroxysteroid dehydrogenase (NAD+) (HSD17B6, K13369). Alternatively: Reaction R13217: 5alpha-Pregnan-17alpha-ol-3,20-dione + NADPH + H+ <=> 5alpha-Pregnane-3alpha,17alpha-diol-20-one + NADP+ [EC 1.1.1.357]. Catalysed by 3alpha-hydroxysteroid 3-dehydrogenase / chlordecone reductase (AKR1C4, K00037); 3alpha-hydroxysteroid 3-dehydrogenase (AKR1C2, K00089).
Step 5: 5alpha-Pregnane-3alpha,17alpha-diol-20-one <=> Androsterone. Reaction R13218: 5alpha-Pregnane-3alpha,17alpha-diol-20-one + [Reduced NADPH---hemoprotein reductase] + Oxygen <=> Androsterone + Acetate + [Oxidized NADPH---hemoprotein reductase] + H2O [EC 1.14.14.32]. Catalysed by steroid 17alpha-monooxygenase / 17alpha-hydroxyprogesterone deacetylase (CYP17A, K00512).
Step 6: Androsterone <=> Androstan-3alpha,17beta-diol. Reaction R13039: Androstan-3alpha,17beta-diol + NAD+ <=> Androsterone + NADH + H+ [EC 1.1.1.51, 1.1.1.-]. Catalysed by aldo-keto reductase family 1 member C3 (AKR1C3, K04119); hydroxysteroid 17beta dehydrogenase 11 (HSD17B11, K25779). Alternatively: Reaction R13219: Androsterone + NADPH + H+ <=> Androstan-3alpha,17beta-diol + NADP+ [EC 1.1.1.51, 1.1.1.64]. Catalysed by aldo-keto reductase family 1 member C3 (AKR1C3, K04119); testosterone 17beta-dehydrogenase (NADP+) (HSD17B3, K10207).
Step 7: Androstan-3alpha,17beta-diol <=> Dihydrotestosterone. Reaction R04330: Androstan-3alpha,17beta-diol + NAD+ <=> Dihydrotestosterone + NADH + H+ [EC 1.1.1.239, 1.1.1.357, 1.1.1.53, 1.1.1.-]. Catalysed by 3alpha-hydroxysteroid 3-dehydrogenase (AKR1C2, K00089); 17beta-estradiol 17-dehydrogenase / all-trans-retinol dehydrogenase (NAD+) / 3alpha(17beta)-hydroxysteroid dehydrogenase (NAD+) (HSD17B6, K13369); 11-cis-retinol dehydrogenase / 3alpha-hydroxysteroid dehydrogenase (RDH5, K00061); retinol dehydrogenase / 3alpha-hydroxysteroid dehydrogenase (DHRS9, K11149). Alternatively: Reaction R08963: Androstan-3alpha,17beta-diol + NADP+ <=> Dihydrotestosterone + NADPH + H+ [EC 1.1.1.357, 1.1.1.50]. Catalysed by 3alpha-hydroxysteroid 3-dehydrogenase / chlordecone reductase (AKR1C4, K00037); 3alpha-hydroxysteroid 3-dehydrogenase (AKR1C2, K00089).

Geissoschizine biosynthesis, tryptophan => geissoschizine (module M00981):
Step 1: L-Tryptophan <=> Tryptamine. Reaction R00685 (DDC, PSID), as in step 1 of module M00962.
Step 2: Tryptamine + Secologanin <=> 3-alpha(S)-Strictosidine. Reaction R03738: 3-alpha(S)-Strictosidine + H2O <=> Tryptamine + Secologanin [EC 3.5.99.13]. Catalysed by strictosidine synthase (STR1, K01757).
Step 3: 3-alpha(S)-Strictosidine <=> Strictosidine aglycone. Reaction R03820: 3-alpha(S)-Strictosidine + H2O <=> Strictosidine aglycone + D-Glucose [EC 3.2.1.105]. Catalysed by strictosidine beta-D-glucosidase (SGR1, K12693).
Step 4: Reaction R05844: Strictosidine aglycone <=> Dialdehyde. Non-enzymatic.
Step 5: Dialdehyde => 4,21-Dehydrocorynantheine aldehyde. Reaction R05845: Dialdehyde + H+ <=> 4,21-Dehydrocorynantheine aldehyde + H2O. Non-enzymatic.
Step 6: Reaction R05824: 4,21-Dehydrocorynantheine aldehyde <=> 4,21-Dehydrogeissoschizine. Non-enzymatic.
Step 7: 4,21-Dehydrogeissoschizine <=> (19E)-Geissoschizine. Reaction R03860: (19E)-Geissoschizine + NADP+ <=> 4,21-Dehydrogeissoschizine + NADPH [EC 1.3.1.36]. Catalysed by geissoschizine synthase (GS, K23493).

Ajmaline biosynthesis, geissoschizine => ajmaline (module M00979):
Step 1: (19E)-Geissoschizine <=> Polyneuridine aldehyde. Reaction R05829: (19E)-Geissoschizine + [Reduced NADPH---hemoprotein reductase] + Oxygen <=> Polyneuridine aldehyde + [Oxidized NADPH---hemoprotein reductase] + 2 H2O [EC 1.14.19.81, 1.14.14.-]. Catalysed by polyneuridine aldehyde synthase (SBE2, K27776).
Step 2: Polyneuridine aldehyde <=> 16-Epivellosimine. Reaction R05825: Polyneuridine aldehyde + H2O <=> 16-Epivellosimine + CO2 + Methanol [EC 3.1.1.78]. Catalysed by polyneuridine-aldehyde esterase (PNAE, K08233).
Step 3: 16-Epivellosimine <=> Vinorine. Reaction R05876: Acetyl-CoA + 16-Epivellosimine <=> CoA + Vinorine [EC 2.3.1.160]. Catalysed by vinorine synthase (K12694).
Step 4: Vinorine <=> Vomilenine. Reaction R05877: Vinorine + [Reduced NADPH---hemoprotein reductase] + Oxygen <=> Vomilenine + [Oxidized NADPH---hemoprotein reductase] + H2O [EC 1.14.14.104]. Catalysed by vinorine hydroxylase (CYP5437, K22326).
Step 5: Vomilenine <=> 1,2-Dihydrovomilenine. Reaction R05878: 1,2-Dihydrovomilenine + NADP+ <=> Vomilenine + NADPH + H+ [EC 1.5.1.32]. Catalysed by vomilenine reductase (VR, K27777).
Step 6: 1,2-Dihydrovomilenine <=> 17-O-Acetylnorajmaline. Reaction R05879: 17-O-Acetylnorajmaline + NADP+ <=> 1,2-Dihydrovomilenine + NADPH + H+ [EC 1.3.1.73]. Catalysed by 1,2-dihydrovomilenine 19,20-reductase (DHVR, RR4, K27778).
Step 7: 17-O-Acetylnorajmaline <=> Norajmaline. Reaction R05880: 17-O-Acetylnorajmaline + H2O <=> Norajmaline + Acetate [EC 3.1.1.80]. Catalysed by acetylajmaline esterase (AAE, K21026).
Step 8: Norajmaline <=> Ajmaline. Reaction R05881: Norajmaline + S-Adenosyl-L-methionine <=> Ajmaline + S-Adenosyl-L-homocysteine [EC 2.1.1.392, 2.1.1.-]. Catalysed by norajmaline N-methyltransferase (NNMT, K27779).

CMP-8eLeg5Ac7Ac biosynthesis, UDP-GlcNAc => CMP-8eLeg5Ac7Ac (module M01008):
Step 1: UDP-N-acetyl-alpha-D-glucosamine <=> UDP-2-acetamido-2,6-dideoxy-beta-L-arabino-hexos-4-ulose. Reaction R09697: UDP-N-acetyl-alpha-D-glucosamine <=> UDP-2-acetamido-2,6-dideoxy-beta-L-arabino-hexos-4-ulose + H2O [EC 4.2.1.115]. Catalysed by UDP-N-acetylglucosamine 4,6-dehydratase (pseB, fnlA, K15894); UDP-N-acetylglucosamine 4,6-dehydratase (elg1, pglF, K24336).
Step 2: UDP-2-acetamido-2,6-dideoxy-beta-L-arabino-hexos-4-ulose <=> UDP-4-amino-4,6-dideoxy-N-acetyl-beta-L-idosamine. Reaction R12606: UDP-2-acetamido-2,6-dideoxy-beta-L-arabino-hexos-4-ulose + L-Glutamate <=> UDP-4-amino-4,6-dideoxy-N-acetyl-beta-L-idosamine + 2-Oxoglutarate [EC 2.6.1.-]. Catalysed by UDP-4-amino-4,6-dideoxy-N-acetyl-beta-L-idosamine transaminase / UDP-N-acetylbacillosamine transaminase (elg2, lea2, K24280).
Step 3: UDP-4-amino-4,6-dideoxy-N-acetyl-beta-L-idosamine <=> UDP-2,4-diacetamido-2,4,6-trideoxy-beta-L-idose. Reaction R12561: UDP-4-amino-4,6-dideoxy-N-acetyl-beta-L-idosamine + Acetyl-CoA <=> UDP-2,4-diacetamido-2,4,6-trideoxy-beta-L-idose + CoA [EC 2.3.1.-]. Catalysed by UDP-4-amino-4,6-dideoxy-N-acetyl-beta-L-idosamine acetyltransferase (elg5, K24281).
Step 4: Reaction R12563: UDP-2,4-diacetamido-2,4,6-trideoxy-beta-L-idose <=> UDP-2,4-diacetamido-2,4,6-trideoxy-beta-L-gulose [EC 5.1.3.-]. Catalysed by UDP-2,4-diacetamido-2,4,6-trideoxy-beta-L-idose 2-epimerase (elg3, K24282).
Step 5: UDP-2,4-diacetamido-2,4,6-trideoxy-beta-L-gulose <=> 2,4-Diacetamido-2,4,6-trideoxy-beta-L-gulose. Reaction R12564: UDP-2,4-diacetamido-2,4,6-trideoxy-beta-L-gulose + H2O <=> 2,4-Diacetamido-2,4,6-trideoxy-beta-L-gulose + UDP [EC 3.6.1.-]. Catalysed by UDP-2,4-diacetamido-2,4,6-trideoxy-beta-L-gulopyranose hydrolase / UDP-2-acetamido-4-(D-alanylamino)-2,4,6-trideoxy-alpha-D-mannopyranose hydrolase (elg6, lea6, K24283).
Step 6: 2,4-Diacetamido-2,4,6-trideoxy-beta-L-gulose <=> 5,7-Diacetamido-3,5,7,9-tetradeoxy-L-glycero-D-galacto-non-2-ulosonic acid. Reaction R12565: 2,4-Diacetamido-2,4,6-trideoxy-beta-L-gulose + Phosphoenolpyruvate + H2O <=> 5,7-Diacetamido-3,5,7,9-tetradeoxy-L-glycero-D-galacto-non-2-ulosonic acid + Orthophosphate [EC 2.5.1.-]. Catalysed by 2,4-diacetamido-2,4,6-trideoxy-beta-L-gulose transferase (elg4, K24284).
Step 7: 5,7-Diacetamido-3,5,7,9-tetradeoxy-L-glycero-D-galacto-non-2-ulosonic acid <=> CMP-5,7-diacetamido-3,5,7,9-tetradeoxy-L-glycero-D-galacto-non-2-ulosonic acid. Reaction R12568: CTP + 5,7-Diacetamido-3,5,7,9-tetradeoxy-L-glycero-D-galacto-non-2-ulosonic acid <=> CMP-5,7-diacetamido-3,5,7,9-tetradeoxy-L-glycero-D-galacto-non-2-ulosonic acid + Diphosphate [EC 2.7.7.-]. Catalysed by N,N'-diacetyl-8-epilegionaminate cytidylyltransferase (elg7, K24285).

CMP-Leg5Ac7Ala biosynthesis, UDP-GlcNAc => CMP-Leg5Ac7Ala (module M01012):
Step 1: UDP-N-acetyl-alpha-D-glucosamine <=> UDP-2-acetamido-4-dehydro-2,6-dideoxyglucose. Reaction R10266: UDP-N-acetyl-alpha-D-glucosamine <=> UDP-2-acetamido-4-dehydro-2,6-dideoxyglucose + H2O [EC 4.2.1.135]. Catalysed by UDP-N-acetylglucosamine 4,6-dehydratase (pglF, K15912); UDP-N-acetylglucosamine 4,6-dehydratase (wbpM, wbgZ, K24300); UDP-N-acetylglucosamine 4,6-dehydratase (elg1, pglF, K24336); UDP-N-acetylglucosamine 4,6-dehydratase (pdeG, K28372).
Step 2: UDP-2-acetamido-4-dehydro-2,6-dideoxyglucose <=> UDP-2-acetamido-4-amino-2,4,6-trideoxy-alpha-D-glucose. Reaction R04529: UDP-2-acetamido-4-amino-2,4,6-trideoxy-alpha-D-glucose + 2-Oxoglutarate <=> UDP-2-acetamido-4-dehydro-2,6-dideoxyglucose + L-Glutamate [EC 2.6.1.34]. Catalysed by UDP-N-acetylbacillosamine transaminase (pglE, K15910); UDP-4-amino-4,6-dideoxy-N-acetyl-beta-L-idosamine transaminase / UDP-N-acetylbacillosamine transaminase (elg2, lea2, K24280).
Step 3: UDP-2-acetamido-4-amino-2,4,6-trideoxy-alpha-D-glucose <=> UDP-2-acetamido-4-(D-alanylamino)-2,4,6-trideoxy-alpha-D-glucopyranose. Reaction R12557: UDP-2-acetamido-4-amino-2,4,6-trideoxy-alpha-D-glucose + D-Alanine <=> UDP-2-acetamido-4-(D-alanylamino)-2,4,6-trideoxy-alpha-D-glucopyranose + H2O. Catalysed by UDP-N-acetylbacillosamine alanyltransferase (lea3, K24303).
Step 4: Reaction R12558: UDP-2-acetamido-4-(D-alanylamino)-2,4,6-trideoxy-alpha-D-glucopyranose <=> UDP-2-acetamido-4-(D-alanylamino)-2,4,6-trideoxy-alpha-D-mannopyranose [EC 5.1.3.-]. Catalysed by UDP-2-acetamido-4-(D-alanylamino)-2,4,6-trideoxy-alpha-D-glucose 2-epimerase (lea5, K24304).
Step 5: UDP-2-acetamido-4-(D-alanylamino)-2,4,6-trideoxy-alpha-D-mannopyranose <=> 2-Acetamido-4-(D-alanylamino)-2,4,6-trideoxy-D-mannopyranose. Reaction R12559: UDP-2-acetamido-4-(D-alanylamino)-2,4,6-trideoxy-alpha-D-mannopyranose + H2O <=> 2-Acetamido-4-(D-alanylamino)-2,4,6-trideoxy-D-mannopyranose + UDP [EC 3.6.1.-]. Catalysed by UDP-2,4-diacetamido-2,4,6-trideoxy-beta-L-gulopyranose hydrolase / UDP-2-acetamido-4-(D-alanylamino)-2,4,6-trideoxy-alpha-D-mannopyranose hydrolase (elg6, lea6, K24283).
Step 6: 2-Acetamido-4-(D-alanylamino)-2,4,6-trideoxy-D-mannopyranose <=> 5-N-Acetyl-7-N-(D-alanyl)-legionaminic acid. Reaction R12567: 2-Acetamido-4-(D-alanylamino)-2,4,6-trideoxy-D-mannopyranose + Phosphoenolpyruvate + H2O <=> 5-N-Acetyl-7-N-(D-alanyl)-legionaminic acid + Orthophosphate [EC 2.5.1.-]. Catalysed by 2-acetamido-4-(D-alanylamino)-2,4,6-trideoxy-D-mannopyranose transferase (lea4, K24306).
Step 7: 5-N-Acetyl-7-N-(D-alanyl)-legionaminic acid <=> CMP-5-N-acetyl-7-N-(D-alanyl)-legionaminic acid. Reaction R12562: 5-N-Acetyl-7-N-(D-alanyl)-legionaminic acid + CTP <=> CMP-5-N-acetyl-7-N-(D-alanyl)-legionaminic acid + Diphosphate [EC 2.7.7.-]. Catalysed by 5-N-acetyl-7-N-(D-alanyl)-legionaminic acid cytidylyltransferase (lea7, K24307).

Juvenile hormone biosynthesis, insects, farnesyl-PP => juvenile hormone III (module M01047):
Step 1: trans,trans-Farnesyl diphosphate <=> (2E,6E)-Farnesol. Reaction R08144: trans,trans-Farnesyl diphosphate + 2 H2O <=> (2E,6E)-Farnesol + 2 Orthophosphate [EC 3.1.3.-]. Catalysed by farnesyl diphosphate phosphatase (FPPP, K21013).
Step 2: (2E,6E)-Farnesol <=> 2-trans,6-trans-Farnesal. Reaction R03264: (2E,6E)-Farnesol + NADP+ <=> 2-trans,6-trans-Farnesal + NADPH + H+ [EC 1.1.1.216]. Catalysed by NADP+-dependent farnesol dehydrogenase (FOHSDR, K15890).
Step 3: 2-trans,6-trans-Farnesal <=> Farnesoic acid. Reaction R08146: 2-trans,6-trans-Farnesal + NAD+ + H2O <=> Farnesoic acid + NADH + H+ [EC 1.2.1.3]. Catalysed by aldehyde dehydrogenase (NAD+) (ALDH, K00128).
Step 4: Farnesoic acid <=> Methyl farnesoate. Reaction R08147: Farnesoic acid + S-Adenosyl-L-methionine <=> Methyl farnesoate + S-Adenosyl-L-homocysteine [EC 2.1.1.325]. Catalysed by juvenile hormone-III synthase (JHAMT, K10718); farsoic acid methyltransferase (FAMET, K15824).
Step 5: Methyl farnesoate <=> Juvenile hormone III. Reaction R08148: Methyl farnesoate + [Reduced NADPH---hemoprotein reductase] + Oxygen <=> Juvenile hormone III + [Oxidized NADPH---hemoprotein reductase] + H2O [EC 1.14.14.127]. Catalysed by methyl farnesoate epoxidase / farnesoate epoxidase (CYP15A1_C1, K14937).
Step 6: From the product of step 3: Farnesoic acid <=> Juvenile hormone III acid. Reaction R10925: Farnesoic acid + [Reduced NADPH---hemoprotein reductase] + Oxygen <=> Juvenile hormone III acid + [Oxidized NADPH---hemoprotein reductase] + H2O [EC 1.14.14.128, 1.14.13.203]. Catalysed by methyl farnesoate epoxidase / farnesoate epoxidase (CYP15A1_C1, K14937).
Step 7: Juvenile hormone III acid <=> Juvenile hormone III. Reaction R08151: Juvenile hormone III acid + S-Adenosyl-L-methionine <=> Juvenile hormone III + S-Adenosyl-L-homocysteine [EC 2.1.1.325]. Catalysed by juvenile hormone-III synthase (JHAMT, K10718).

Steroid hormone biosynthesis, cholesterol => pregnenolone => progesterone (module M00107):
Step 1: Cholesterol <=> 20alpha-Hydroxycholesterol. Reaction R01454: Cholesterol + Oxygen + 2 H+ + 2 Reduced adrenal ferredoxin <=> 20alpha-Hydroxycholesterol + H2O + 2 Oxidized adrenal ferredoxin [EC 1.14.15.6]. Catalysed by cholesterol monooxygenase (side-chain-cleaving) (CYP11A, K00498).
Step 2: 20alpha-Hydroxycholesterol <=> 20alpha,22beta-Dihydroxycholesterol. Reaction R04854: 20alpha-Hydroxycholesterol + Oxygen + 2 Reduced adrenal ferredoxin + 2 H+ <=> 20alpha,22beta-Dihydroxycholesterol + H2O + 2 Oxidized adrenal ferredoxin [EC 1.14.15.6]. Catalysed by cholesterol monooxygenase (side-chain-cleaving) (CYP11A, K00498).
Step 3: From the substrate of step 1: Cholesterol <=> 22(R)-Hydroxycholesterol. Reaction R02723: Cholesterol + Oxygen + 2 Reduced adrenal ferredoxin + 2 H+ <=> 22(R)-Hydroxycholesterol + H2O + 2 Oxidized adrenal ferredoxin [EC 1.14.15.6]. Catalysed by cholesterol monooxygenase (side-chain-cleaving) (CYP11A, K00498).
Step 4: 22(R)-Hydroxycholesterol <=> 20alpha,22beta-Dihydroxycholesterol. Reaction R04855: 22(R)-Hydroxycholesterol + Oxygen + 2 Reduced adrenal ferredoxin + 2 H+ <=> 20alpha,22beta-Dihydroxycholesterol + H2O + 2 Oxidized adrenal ferredoxin [EC 1.14.15.6]. Catalysed by cholesterol monooxygenase (side-chain-cleaving) (CYP11A, K00498).
Step 5: 20alpha,22beta-Dihydroxycholesterol <=> Pregnenolone. Reaction R03933: 20alpha,22beta-Dihydroxycholesterol + Oxygen + 2 Reduced adrenal ferredoxin + 2 H+ <=> 4-Methylpentanal + Pregnenolone + 2 H2O + 2 Oxidized adrenal ferredoxin [EC 1.14.15.6]. Catalysed by cholesterol monooxygenase (side-chain-cleaving) (CYP11A, K00498).
Step 6: Pregnenolone <=> Progesterone. Reaction R02216: Pregnenolone + NAD+ <=> Progesterone + NADH + H+ [EC 1.1.1.145, 5.3.3.1]. Catalysed by 3beta-hydroxy-Delta5-steroid dehydrogenase / steroid Delta-isomerase (HSD3B, K00070).

C19/C18-Steroid hormone biosynthesis, pregnenolone => androstenedione => estrone (module M00110):
Step 1: Pregnenolone <=> 17alpha-Hydroxypregnenolone. Reaction R03783 (CYP17A), as in step 1 of module M00977.
Step 2: 17alpha-Hydroxypregnenolone <=> Dehydroepiandrosterone. Reaction R08517: 17alpha-Hydroxypregnenolone + [Reduced NADPH---hemoprotein reductase] + Oxygen <=> Dehydroepiandrosterone + Acetate + [Oxidized NADPH---hemoprotein reductase] + H2O [EC 1.14.14.32]. Catalysed by steroid 17alpha-monooxygenase / 17alpha-hydroxyprogesterone deacetylase (CYP17A, K00512).
Step 3: Dehydroepiandrosterone <=> Androstenedione. Reaction R01837: Dehydroepiandrosterone + NAD+ <=> Androstenedione + NADH + H+ [EC 1.1.1.145, 5.3.3.1]. Catalysed by 3beta-hydroxy-Delta5-steroid dehydrogenase / steroid Delta-isomerase (HSD3B, K00070).
Step 4: Androstenedione <=> 19-Hydroxyandrost-4-ene-3,17-dione. Reaction R01840: Androstenedione + [Reduced NADPH---hemoprotein reductase] + Oxygen <=> 19-Hydroxyandrost-4-ene-3,17-dione + [Oxidized NADPH---hemoprotein reductase] + H2O [EC 1.14.14.14]. Catalysed by aromatase (CYP19A, K07434).
Step 5: 19-Hydroxyandrost-4-ene-3,17-dione <=> 19-Oxoandrost-4-ene-3,17-dione. Reaction R04759: 19-Hydroxyandrost-4-ene-3,17-dione + [Reduced NADPH---hemoprotein reductase] + Oxygen <=> 19-Oxoandrost-4-ene-3,17-dione + [Oxidized NADPH---hemoprotein reductase] + 2 H2O [EC 1.14.14.14]. Catalysed by aromatase (CYP19A, K07434).
Step 6: 19-Oxoandrost-4-ene-3,17-dione <=> Estrone. Reaction R02351: 19-Oxoandrost-4-ene-3,17-dione + Oxygen + [Reduced NADPH---hemoprotein reductase] <=> Estrone + Formate + [Oxidized NADPH---hemoprotein reductase] + H2O [EC 1.14.14.14]. Catalysed by aromatase (CYP19A, K07434).

Pyrimidine degradation, uracil => beta-alanine, thymine => 3-aminoisobutanoate (module M00046):
Step 1: Uracil <=> 5,6-Dihydrouracil. Reaction R00978: 5,6-Dihydrouracil + NADP+ <=> Uracil + NADPH + H+ [EC 1.3.1.2]. Catalysed by dihydropyrimidine dehydrogenase (NADP+) (DPYD, K00207). Alternatively: Reaction R00977: 5,6-Dihydrouracil + NAD+ <=> Uracil + NADH + H+ [EC 1.3.1.1]. Catalysed by dihydropyrimidine dehydrogenase (NAD+) subunit PreT (preT, K17722); dihydropyrimidine dehydrogenase (NAD+) subunit PreA (preA, K17723).
Step 2: 5,6-Dihydrouracil <=> 3-Ureidopropionate. Reaction R02269: 5,6-Dihydrouracil + H2O <=> 3-Ureidopropionate [EC 3.5.2.2]. Catalysed by dihydropyrimidinase (DPYS, dht, K01464).
Step 3: 3-Ureidopropionate <=> beta-Alanine. Reaction R00905: 3-Ureidopropionate + H2O <=> beta-Alanine + CO2 + Ammonia [EC 3.5.1.6]. Catalysed by beta-ureidopropionase (UPB1, pydC, K01431); beta-ureidopropionase / N-carbamoyl-L-amino-acid hydrolase (pydC, K06016).
Step 4: New starting compound: Thymine <=> (R)-5,6-Dihydrothymine. Reaction R01415: (R)-5,6-Dihydrothymine + NADP+ <=> Thymine + NADPH + H+ [EC 1.3.1.2]. Catalysed by dihydropyrimidine dehydrogenase (NADP+) (DPYD, K00207). Alternatively: Reaction R11026: (R)-5,6-Dihydrothymine + NAD+ <=> Thymine + NADH + H+ [EC 1.3.1.1]. Catalysed by dihydropyrimidine dehydrogenase (NAD+) subunit PreT (preT, K17722); dihydropyrimidine dehydrogenase (NAD+) subunit PreA (preA, K17723).
Step 5: (R)-5,6-Dihydrothymine <=> (R)-3-Ureidoisobutyrate. Reaction R03055: (R)-5,6-Dihydrothymine + H2O <=> (R)-3-Ureidoisobutyrate [EC 3.5.2.2]. Catalysed by dihydropyrimidinase (DPYS, dht, K01464).
Step 6: (R)-3-Ureidoisobutyrate <=> (R)-3-Amino-2-methylpropanoate. Reaction R04666: (R)-3-Ureidoisobutyrate + H2O <=> (R)-3-Amino-2-methylpropanoate + CO2 + Ammonia [EC 3.5.1.6]. Catalysed by beta-ureidopropionase (UPB1, pydC, K01431); beta-ureidopropionase / N-carbamoyl-L-amino-acid hydrolase (pydC, K06016).

De novo pyrimidine biosynthesis, glutamine (+ PRPP) => UMP (module M00051):
Step 1: L-Glutamine <=> Carbamoyl phosphate. Reaction R00575: 2 ATP + L-Glutamine + HCO3- + H2O <=> 2 ADP + Orthophosphate + L-Glutamate + Carbamoyl phosphate [EC 6.3.5.5]. Catalysed by carbamoyl-phosphate synthase (K01954); carbamoyl-phosphate synthase large subunit (carB, CPA2, K01955); carbamoyl-phosphate synthase small subunit (carA, CPA1, K01956); carbamoyl-phosphate synthase / aspartate carbamoyltransferase / dihydroorotase (CAD, K11540); carbamoyl-phosphate synthase / aspartate carbamoyltransferase (URA2, K11541).
Step 2: Carbamoyl phosphate <=> N-Carbamoyl-L-aspartate. Reaction R01397: Carbamoyl phosphate + L-Aspartate <=> Orthophosphate + N-Carbamoyl-L-aspartate [EC 2.1.3.2]. Catalysed by aspartate carbamoyltransferase (pyrBI, K00608); aspartate carbamoyltransferase catalytic subunit (pyrB, PYR2, K00609); aspartate carbamoyltransferase regulatory subunit (pyrI, K00610); carbamoyl-phosphate synthase / aspartate carbamoyltransferase / dihydroorotase (CAD, K11540); carbamoyl-phosphate synthase / aspartate carbamoyltransferase (URA2, K11541).
Step 3: N-Carbamoyl-L-aspartate <=> (S)-Dihydroorotate. Reaction R01993: (S)-Dihydroorotate + H2O <=> N-Carbamoyl-L-aspartate [EC 3.5.2.3]. Catalysed by dihydroorotase (URA4, pyrC, K01465); carbamoyl-phosphate synthase / aspartate carbamoyltransferase / dihydroorotase (CAD, K11540).
Step 4: (S)-Dihydroorotate <=> Orotate. Reaction R01867: (S)-Dihydroorotate + Fumarate <=> Orotate + Succinate [EC 1.3.98.1]. Catalysed by dihydroorotate dehydrogenase (fumarate) (pyrD, K00226). Alternatively: Reaction R01868: (S)-Dihydroorotate + Quinone <=> Orotate + Hydroquinone [EC 1.3.5.2]. Catalysed by dihydroorotate dehydrogenase (DHODH, pyrD, K00254). Alternatively: Reaction R01869: (S)-Dihydroorotate + NAD+ <=> Orotate + H+ + NADH [EC 1.3.1.14]. Catalysed by dihydroorotate dehydrogenase electron transfer subunit (pyrDII, K02823); dihydroorotate dehydrogenase (NAD+) catalytic subunit (pyrDI, K17828).
Step 5: Orotate + 5-Phospho-alpha-D-ribose 1-diphosphate <=> Orotidine 5'-phosphate. Reaction R01870: Orotidine 5'-phosphate + Diphosphate <=> Orotate + 5-Phospho-alpha-D-ribose 1-diphosphate [EC 2.4.2.10]. Catalysed by orotate phosphoribosyltransferase (pyrE, K00762); uridine monophosphate synthetase (UMPS, K13421).
Step 6: Orotidine 5'-phosphate <=> UMP. Reaction R00965: Orotidine 5'-phosphate <=> UMP + CO2 [EC 4.1.1.23]. Catalysed by orotidine-5'-phosphate decarboxylase (pyrF, K01591); uridine monophosphate synthetase (UMPS, K13421).

O-glycan biosynthesis, mucin type core (module M00056):
Step 1: [Protein]-L-serine + UDP-N-acetyl-D-galactosamine <=> Tn antigen. Reaction R05907: UDP-N-acetyl-D-galactosamine + [Protein]-L-serine <=> UDP + Tn antigen [EC 2.4.1.41]. Catalysed by polypeptide N-acetylgalactosaminyltransferase (GALNT, K00710).
Step 2: Tn antigen <=> Thomsen-Friedenreich antigen. Reaction R05908: UDP-D-galactose + Tn antigen <=> UDP + Thomsen-Friedenreich antigen [EC 2.4.1.122]. Catalysed by glycoprotein-N-acetylgalactosamine 3-beta-galactosyltransferase (C1GALT1, K00731); C1GALT1-specific chaperone 1 (C1GALT2, C1GALT1C1, K09653).
Step 3: Thomsen-Friedenreich antigen <=> (Gal)1 (GalNAc)1 (GlcNAc)1 (Ser/Thr)1. Reaction R05912: UDP-N-acetyl-D-glucosamine + Thomsen-Friedenreich antigen <=> UDP + G00025 [EC 2.4.1.102]. Catalysed by beta-1,3-galactosyl-O-glycosyl-glycoprotein beta-1,6-N-acetylglucosaminyltransferase (GCNT1, K00727); N-acetylglucosaminyltransferase 3, mucin type (GCNT3, K09662); beta-1,6-N-acetylglucosaminyltransferase 4 (GCNT4, K09663).
Step 4: From the product of step 1: Tn antigen <=> (GalNAc)1 (GlcNAc)1 (Ser/Thr)1. Reaction R05909: UDP-N-acetyl-D-glucosamine + Tn antigen <=> UDP + G00028 [EC 2.4.1.147]. Catalysed by acetylgalactosaminyl-O-glycosyl-glycoprotein beta-1,3-N-acetylglucosaminyltransferase (B3GNT6, K00739).
Step 5: (GalNAc)1 (GlcNAc)1 (Ser/Thr)1 <=> (GalNAc)1 (GlcNAc)2 (Ser/Thr)1. Reaction R05915: UDP-N-acetyl-D-glucosamine + G00028 <=> UDP + G00029 [EC 2.4.1.148]. Catalysed by N-acetylglucosaminyltransferase 3, mucin type (GCNT3, K09662).
Step 6: From the product of step 1: Tn antigen <=> (GalNAc)1 (GlcNAc)1 (Ser/Thr)1. Reaction R05910: UDP-N-acetyl-D-glucosamine + Tn antigen <=> UDP + G00031 [EC 2.4.1.102, 2.4.1.148]. Catalysed by beta-1,3-galactosyl-O-glycosyl-glycoprotein beta-1,6-N-acetylglucosaminyltransferase (GCNT1, K00727).

Histidine degradation, histidine => N-formiminoglutamate => glutamate (module M00045):
Step 1: L-Histidine <=> Urocanate. Reaction R01168: L-Histidine <=> Urocanate + Ammonia [EC 4.3.1.3]. Catalysed by histidine ammonia-lyase (hutH, HAL, K01745).
Step 2: Urocanate <=> 4-Imidazolone-5-propanoate. Reaction R02914: 4-Imidazolone-5-propanoate <=> Urocanate + H2O [EC 4.2.1.49]. Catalysed by urocanate hydratase (hutU, UROC1, K01712).
Step 3: 4-Imidazolone-5-propanoate <=> N-Formimino-L-glutamate. Reaction R02288: 4-Imidazolone-5-propanoate + H2O <=> N-Formimino-L-glutamate [EC 3.5.2.7]. Catalysed by imidazolonepropionase (hutI, AMDHD1, K01468).
Step 4: N-Formimino-L-glutamate <=> N-Formyl-L-glutamate. Reaction R02286: N-Formimino-L-glutamate + H2O <=> N-Formyl-L-glutamate + Ammonia [EC 3.5.3.13]. Catalysed by formimidoylglutamate deiminase (hutF, K05603).
Step 5: N-Formyl-L-glutamate <=> L-Glutamate. Reaction R00525: N-Formyl-L-glutamate + H2O <=> Formate + L-Glutamate [EC 3.5.1.68]. Catalysed by N-formylglutamate deformylase (hutG, K01458).
- Alternative to steps 4-5: N-Formimino-L-glutamate <=> L-Glutamate. Reaction R02285: N-Formimino-L-glutamate + H2O <=> L-Glutamate + Formamide [EC 3.5.3.8]. Catalysed by formiminoglutamase (hutG, K01479). Alternatively: Reaction R02287: 5-Formiminotetrahydrofolate + L-Glutamate <=> Tetrahydrofolate + N-Formimino-L-glutamate [EC 2.1.2.5]. Catalysed by glutamate formiminotransferase / 5-formyltetrahydrofolate cyclo-ligase (fctD, K00603); glutamate formiminotransferase / formiminotetrahydrofolate cyclodeaminase (FTCD, K13990).

Glyoxylate cycle (module M00012):
Step 1: Acetyl-CoA + Oxaloacetate <=> Citrate. Reaction R00351 (CS, prpC, citrate (Re)-synthase, MCSA), as in step 1 of module M00740.
Step 2: Citrate <=> cis-Aconitate. Reaction R01325 (ACO, acnB, acnA), as in step 11 of module M00173.
Step 3: cis-Aconitate <=> Isocitrate. Reaction R01900 (ACO, acnB, acnA), as in step 10 of module M00173.
Step 4: Isocitrate <=> Glyoxylate. Reaction R00479: Isocitrate <=> Succinate + Glyoxylate [EC 4.1.3.1]. Catalysed by isocitrate/methylisocitrate lyase (ICL, aceA, K01637).
Step 5: Acetyl-CoA + Glyoxylate <=> (S)-Malate. Reaction R00472: (S)-Malate + CoA <=> Acetyl-CoA + H2O + Glyoxylate [EC 2.3.3.9]. Catalysed by malate synthase (aceB, glcB, K01638). Alternatively: Reaction R00473 (mcl, aceB), as in step 14 of module M00376. Then: Reaction R10612 (mcl2, aceB), as in step 11 of module M00373.
Step 6: (S)-Malate <=> Oxaloacetate. Reaction R00342 (mdh, MDH1, MDH2), as in step 4 of module M00173.

Toluene degradation, anaerobic, toluene => benzoyl-CoA (module M00418):
Step 1: Toluene <=> Benzylsuccinate. Reaction R05598: Toluene + Fumarate <=> Benzylsuccinate [EC 4.1.99.11]. Catalysed by benzylsuccinate synthase alpha subunit (bssA, K07540).
Step 2: Benzylsuccinate <=> Benzylsuccinyl-CoA. Reaction R05588: Benzylsuccinate + Succinyl-CoA <=> Benzylsuccinyl-CoA + Succinate [EC 2.8.3.15]. Catalysed by benzylsuccinate CoA-transferase BbsE subunit (bbsE, K07543); benzylsuccinate CoA-transferase BbsF subunit (bbsF, K07544).
Step 3: Benzylsuccinyl-CoA <=> E-Phenylitaconyl-CoA. Reaction R05584: Benzylsuccinyl-CoA + 2 Electron-transferring flavoprotein <=> E-Phenylitaconyl-CoA + 2 Reduced electron-transferring flavoprotein [EC 1.3.8.3]. Catalysed by (R)-benzylsuccinyl-CoA dehydrogenase (bbsG, K07545).
Step 4: E-Phenylitaconyl-CoA <=> (2S)-[(R)-Hydroxy(phenyl)methyl]succinyl-CoA. Reaction R05599: E-Phenylitaconyl-CoA + H2O <=> (2S)-[(R)-Hydroxy(phenyl)methyl]succinyl-CoA [EC 4.2.1.180, 4.2.1.-]. Catalysed by (E)-benzylidenesuccinyl-CoA hydratase (bbsH, K07546).
Step 5: (2S)-[(R)-Hydroxy(phenyl)methyl]succinyl-CoA <=> (S)-2-Benzoylsuccinyl-CoA. Reaction R05575: (2S)-[(R)-Hydroxy(phenyl)methyl]succinyl-CoA + NAD+ <=> (S)-2-Benzoylsuccinyl-CoA + NADH + H+ [EC 1.1.1.429]. Catalysed by (2S)-[(R)-hydroxy(phenyl)methyl]-succinyl-CoA dehydrogenase BbsC subunit (bbsC, K07547); (2S)-[(R)-hydroxy(phenyl)methyl]-succinyl-CoA dehydrogenase BbsD subunit (bbsD, K07548).
Step 6: (S)-2-Benzoylsuccinyl-CoA <=> Benzoyl-CoA. Reaction R05587: (S)-2-Benzoylsuccinyl-CoA + CoA <=> Benzoyl-CoA + Succinyl-CoA [EC 2.3.1.310, 2.3.1.-]. Catalysed by benzoylsuccinyl-CoA thiolase BbsA subunit (bbsA, K07549); benzoylsuccinyl-CoA thiolase BbsB subunit (bbsB, K07550).

F420 biosynthesis, archaea (module M00378):
Step 1: 5-Amino-6-(1-D-ribitylamino)uracil <=> 5-Amino-5-(4-hydroxybenzyl)-6-(D-ribitylimino)-5,6-dihydrouracil. Reaction R12161: 5-Amino-6-(1-D-ribitylamino)uracil + L-Tyrosine + S-Adenosyl-L-methionine <=> 5-Amino-5-(4-hydroxybenzyl)-6-(D-ribitylimino)-5,6-dihydrouracil + Iminoglycine + L-Methionine + 5'-Deoxyadenosine [EC 2.5.1.147]. Catalysed by FO synthase (fbiC, K11779); 5-amino-6-(D-ribitylamino)uracil---L-tyrosine 4-hydroxyphenyl transferase (cofH, K11781).
Step 2: 5-Amino-5-(4-hydroxybenzyl)-6-(D-ribitylimino)-5,6-dihydrouracil <=> 7,8-Didemethyl-8-hydroxy-5-deazariboflavin. Reaction R12162: 5-Amino-5-(4-hydroxybenzyl)-6-(D-ribitylimino)-5,6-dihydrouracil + S-Adenosyl-L-methionine <=> 7,8-Didemethyl-8-hydroxy-5-deazariboflavin + Ammonia + L-Methionine + 5'-Deoxyadenosine [EC 4.3.1.32]. Catalysed by FO synthase (fbiC, K11779); 7,8-didemethyl-8-hydroxy-5-deazariboflavin synthase (cofG, K11780).
Step 3: New starting compound: (2S)-2-Phospholactate <=> (2S)-Lactyl-2-diphospho-5'-guanosine. Reaction R09397: (2S)-2-Phospholactate + GTP <=> (2S)-Lactyl-2-diphospho-5'-guanosine + Diphosphate [EC 2.7.7.68]. Catalysed by 2-phospho-L-lactate/phosphoenolpyruvate guanylyltransferase (cofC, fbiD, K14941).
Step 4: (2S)-Lactyl-2-diphospho-5'-guanosine + 7,8-Didemethyl-8-hydroxy-5-deazariboflavin <=> Coenzyme F420-0. Reaction R09398: 7,8-Didemethyl-8-hydroxy-5-deazariboflavin + (2S)-Lactyl-2-diphospho-5'-guanosine <=> Coenzyme F420-0 + GMP [EC 2.7.8.28]. Catalysed by LPPG:FO 2-phospho-L-lactate transferase (cofD, K11212).
Step 5: Coenzyme F420-0 <=> Coenzyme F420-1. Reaction R09399: Coenzyme F420-0 + GTP + L-Glutamate <=> Coenzyme F420-1 + GDP + Orthophosphate [EC 6.3.2.31]. Catalysed by coenzyme F420-0:L-glutamate ligase / coenzyme F420-1:gamma-L-glutamate ligase (cofE, K12234); dehydro coenzyme F420 reductase / coenzyme F420-0:L-glutamate ligase / coenzyme F420-1:gamma-L-glutamate ligase (fbiB, K24998).
Step 6: Coenzyme F420-1 <=> Coenzyme F420. Reaction R09400: Coenzyme F420-1 + GTP + L-Glutamate <=> Coenzyme F420 + GDP + Orthophosphate [EC 6.3.2.34]. Catalysed by coenzyme F420-0:L-glutamate ligase / coenzyme F420-1:gamma-L-glutamate ligase (cofE, K12234); dehydro coenzyme F420 reductase / coenzyme F420-0:L-glutamate ligase / coenzyme F420-1:gamma-L-glutamate ligase (fbiB, K24998).

Biotin biosynthesis, pimeloyl-ACP/CoA => biotin (module M00123):
Step 1: Pimeloyl-[acyl-carrier protein] <=> 8-Amino-7-oxononanoate. Reaction R10124: Pimeloyl-[acyl-carrier protein] + L-Alanine <=> 8-Amino-7-oxononanoate + Acyl-carrier protein + CO2 [EC 2.3.1.47]. Catalysed by 8-amino-7-oxononanoate synthase (bioF, K00652).
Step 2: New starting compound: Pimeloyl-CoA <=> 8-Amino-7-oxononanoate. Reaction R03210: Pimeloyl-CoA + L-Alanine <=> 8-Amino-7-oxononanoate + CoA + CO2 [EC 2.3.1.47]. Catalysed by 8-amino-7-oxononanoate synthase (bioF, K00652).
Step 3: 8-Amino-7-oxononanoate <=> 7,8-Diaminononanoate. Reaction R03231: S-Adenosyl-L-methionine + 8-Amino-7-oxononanoate <=> S-Adenosyl-4-methylthio-2-oxobutanoate + 7,8-Diaminononanoate [EC 2.6.1.62]. Catalysed by adenosylmethionine---8-amino-7-oxononanoate aminotransferase (bioA, K00833); bifunctional dethiobiotin synthetase / spermidine---8-amino-7-oxononanoate transaminase (BIO3-BIO1, K19562).
- Alternative to step 3: 8-Amino-7-oxononanoate <=> 7,8-Diaminononanoate. Reaction R10699: L-Lysine + 8-Amino-7-oxononanoate <=> L-2-Aminoadipate 6-semialdehyde + 7,8-Diaminononanoate [EC 2.6.1.105]. Catalysed by lysine---8-amino-7-oxononanoate aminotransferase (bioA, bioK, K19563).
Step 4: 7,8-Diaminononanoate <=> Dethiobiotin. Reaction R03182: ATP + 7,8-Diaminononanoate + CO2 <=> ADP + Orthophosphate + Dethiobiotin [EC 6.3.3.3]. Catalysed by dethiobiotin synthetase (bioD, K01935); bifunctional dethiobiotin synthetase / spermidine---8-amino-7-oxononanoate transaminase (BIO3-BIO1, K19562).
Step 5: Dethiobiotin <=> Biotin. Reaction R01078: Dethiobiotin + Sulfur donor + 2 S-Adenosyl-L-methionine + 2 e- + 2 H+ <=> Biotin + 2 L-Methionine + 2 5'-Deoxyadenosine [EC 2.8.1.6]. Catalysed by biotin synthase (bioB, K01012).

Clavaminate biosynthesis, arginine + glyceraldehyde-3P => clavaminate (module M00674):
Step 1: L-Arginine + D-Glyceraldehyde 3-phosphate <=> L-N2-(2-Carboxyethyl)arginine. Reaction R05465: D-Glyceraldehyde 3-phosphate + L-Arginine <=> L-N2-(2-Carboxyethyl)arginine + Orthophosphate [EC 2.5.1.66]. Catalysed by N2-(2-carboxyethyl)arginine synthase (ceaS, K12673).
Step 2: L-N2-(2-Carboxyethyl)arginine <=> Deoxyguanidinoproclavaminic acid. Reaction R05467: L-N2-(2-Carboxyethyl)arginine + ATP <=> Deoxyguanidinoproclavaminic acid + AMP + Diphosphate [EC 6.3.3.4]. Catalysed by (carboxyethyl)arginine beta-lactam-synthase (bls, K12674).
